PRR20
Organism: Homo sapiens
Source: UniProt family, family

Members (6):
1. PRR20A, PRR20B, PRR20C, PRR20D, PRR20E, PRR20G